MNXR199554: glucoside 3-dehydrogenase (acceptor)

Reaction: alpha,alpha-trehalose + Acceptor = 3-dehydro-alpha,alpha-trehalose + a reduced two electron carrier
Not balanced or not checked.
Compounds:
- alpha,alpha-trehalose (MNXM1364185; chebi:16551), C12H22O11, charge 0, SMILES OC[C@H]1O[C@H](O[C@H]2O[C@H](CO)[C@@H](O)[C@H](O)[C@H]2O)[C@H](O)[C@@H](O)[C@@H]1O
- Acceptor (MNXM8975; keggC:C00028)
- 3-dehydro-alpha,alpha-trehalose (MNXM36576; chebi:55511), C12H20O11, charge 0, SMILES O=C1[C@@H](O)[C@@H](O[C@H]2O[C@H](CO)[C@@H](O)[C@H](O)[C@H]2O)O[C@H](CO)[C@H]1O
- a reduced two electron carrier (MNXM36; metacycM:Donor-H2), H4*, charge 0, SMILES [H][*]([H])([H])[H]
EC numbers: 1.1.99.13 (glucoside 3-dehydrogenase (acceptor))

The same reaction in each source database:
- MetaCyc RXN-22805: alpha,alpha-trehalose + an oxidized electron carrier => 3'-dehydro-alpha,alpha-trehalose + a reduced two electron carrier
